Mycolic Acid Biosynthesis in Mycobacterium tuberculosis H37Rv
Subsystem of iEK1008, a genome-scale metabolic model of Mycobacterium tuberculosis H37Rv. It holds 23 reactions and 11 genes.

1. MYCSacp50
   33 H+ + Hexacosanoate n C260 + 12 Malonyl-[acyl-carrier protein] + 24 NADPH => 11 Acyl carrier protein + 12 CO2 + 13 H2O + Alpha meroacid ACP + 24 NADP+  (cytosol)
   Genes: (fabG1 and kasA and kasB) or (fcoT and kasA and kasB)
   MetaNetX MNXR101789

2. MYC1CYC1
   S-Adenosyl-L-methionine + Alpha meroacid ACP => S-Adenosyl-L-homocysteine + H+ + Cyclopropanated alpha meroacid ACP (1 cyclopropane ring)  (cytosol)
   Genes: pcaA
   MetaNetX MNXR101769

3. MYC2CYC1
   S-Adenosyl-L-methionine + Cyclopropanated alpha meroacid ACP (1 cyclopropane ring) => S-Adenosyl-L-homocysteine + H+ + Cyclopropanated alpha meroacid ACP (2 cyclopropane rings)  (cytosol)
   Genes: mmaA2
   MetaNetX MNXR101776

4. Fatty Acid Ligase AMP (mycolic acid) (FAMPL1)
   AMP + H+ + Cyclopropanated alpha meroacid ACP (2 cyclopropane rings) => Acyl carrier protein + Cyclopropanated alpha meroacid AMP (2 cyclopropane rings)  (cytosol)
   Genes: fadD32
   MetaNetX MNXR99240

5. Mycolic Acid Condensation (MYCON1)
   Carboxy hexacosanoyl-CoA + 2 H2O + Cyclopropanated alpha meroacid AMP (2 cyclopropane rings) => AMP + CO2 + CoA + 2 H+ + Mycolate (2 cyclopropanated rings)  (cytosol)
   Genes: pks13
   MetaNetX MNXR101784

6. MYCSacp56
   42 H+ + Hexacosanoate n C260 + 15 Malonyl-[acyl-carrier protein] + 30 NADPH => 14 Acyl carrier protein + 15 CO2 + 16 H2O + Methoxy meroacid ACP + 30 NADP+  (cytosol)
   Genes: (fabG1 and kasA and kasB) or (fcoT and kasA and kasB)
   MetaNetX MNXR101790

7. MYC1CYC2
   S-Adenosyl-L-methionine + Methoxy meroacid ACP => S-Adenosyl-L-homocysteine + H+ + Cyclopropanated methoxy-meroacid ACP (1 cyclopropane ring)  (cytosol)
   Genes: pcaA
   MetaNetX MNXR101770

8. MYC2CYC2
   S-Adenosyl-L-methionine + Cyclopropanated methoxy-meroacid ACP (1 cyclopropane ring) => S-Adenosyl-L-homocysteine + H+ + Cyclopropanated methoxy-meroacid ACP (2 cyclopropane rings)  (cytosol)
   Genes: mmaA2
   MetaNetX MNXR101777

9. FAMPL2
   AMP + H+ + Cyclopropanated methoxy-meroacid ACP (2 cyclopropane rings) => Acyl carrier protein + Cyclopropanated methoxy-meroacid AMP (2 cyclopropane rings)  (cytosol)
   Genes: fadD32
   MetaNetX MNXR99241

10. MYCON2
   Carboxy hexacosanoyl-CoA + 2 H2O + Cyclopropanated methoxy-meroacid AMP (2 cyclopropane rings) => AMP + CO2 + CoA + 2 H+ + Methoxy mycolate (2 cyclopropanated rings)  (cytosol)
   Genes: pks13
   MetaNetX MNXR101785

11. MYC1M1
   S-Adenosyl-L-methionine + H2O + Methoxy meroacid ACP => S-Adenosyl-L-homocysteine + H+ + Methyl hydroxy methoxy meroacid ACP  (cytosol)
   Genes: mmaA2 or mmaA4 or mmaA1 or cmaA2
   MetaNetX MNXR101774

12. MYC1CYC4
   S-Adenosyl-L-methionine + Methyl hydroxy methoxy meroacid ACP => S-Adenosyl-L-homocysteine + H+ + Cyclopropanated methyl hydroxy methoxy meroacid ACP (1 cyclopropane ring)  (cytosol)
   Genes: cmaA2 or mmaA2
   MetaNetX MNXR101772

13. FAMPL4
   AMP + H+ + Cyclopropanated methyl hydroxy methoxy meroacid ACP (1 cyclopropane ring) => Acyl carrier protein + Cyclopropanated methyl hydroxy methoxy meroacid AMP (1 cyclopropane ring)  (cytosol)
   Genes: fadD32
   MetaNetX MNXR99243

14. MYCON4
   Carboxy hexacosanoyl-CoA + 2 H2O + Cyclopropanated methyl hydroxy methoxy meroacid AMP (1 cyclopropane ring) => AMP + CO2 + CoA + 2 H+ + Methoxy mycolate (1 cyclopropanated ring)  (cytosol)
   Genes: pks13
   MetaNetX MNXR101787

15. MYCSacp58
   47 H+ + Hexacosanoate n C260 + 16 Malonyl-[acyl-carrier protein] + 30 NADPH => 15 Acyl carrier protein + 16 CO2 + 17 H2O + Keto meroacid ACP + 30 NADP+  (cytosol)
   Genes: (fabG1 and kasA and kasB) or (fcoT and kasA and kasB)
   MetaNetX MNXR101791

16. MYC1CYC3
   S-Adenosyl-L-methionine + Keto meroacid ACP => S-Adenosyl-L-homocysteine + H+ + Cyclopropanated keto-meroacid ACP (1 cyclopropane ring)  (cytosol)
   Genes: pcaA
   MetaNetX MNXR101771

17. MYC2CYC3
   S-Adenosyl-L-methionine + Cyclopropanated keto-meroacid ACP (1 cyclopropane ring) => S-Adenosyl-L-homocysteine + H+ + Cyclopropanated keto-meroacid ACP (2 cyclopropane rings)  (cytosol)
   Genes: mmaA2
   MetaNetX MNXR101778

18. FAMPL3
   AMP + H+ + Cyclopropanated keto-meroacid ACP (2 cyclopropane rings) => Acyl carrier protein + Cyclopropanated keto-meroacid AMP (2 cyclopropane rings)  (cytosol)
   Genes: fadD32
   MetaNetX MNXR99242

19. MYCON3
   Carboxy hexacosanoyl-CoA + 2 H2O + Cyclopropanated keto-meroacid AMP (2 cyclopropane rings) => AMP + CO2 + CoA + 2 H+ + Keto mycolate (2 cyclopropanated rings)  (cytosol)
   Genes: pks13
   MetaNetX MNXR101786

20. MYC1M2
   S-Adenosyl-L-methionine + H2O + Keto meroacid ACP => S-Adenosyl-L-homocysteine + H+ + Methyl hydroxy keto meroacid ACP (1 cyclopropane ring)  (cytosol)
   Genes: mmaA2 or mmaA4 or cmaA2 or mmaA1
   MetaNetX MNXR101775

21. Mycolic Acid Cyclopropanation (MYC1CYC5)
   S-Adenosyl-L-methionine + Methyl hydroxy keto meroacid ACP (1 cyclopropane ring) => S-Adenosyl-L-homocysteine + H+ + Cyclopropanated methyl hydroxy keto meroacid ACP (1 cyclopropane ring)  (cytosol)
   Genes: mmaA2
   MetaNetX MNXR101773

22. Fatty Acid Ligase AMP (mycolic acid) (FAMPL5)
   AMP + H+ + Cyclopropanated methyl hydroxy keto meroacid ACP (1 cyclopropane ring) => Acyl carrier protein + Cyclopropanated methyl hydroxy keto meroacid AMP (1 cyclopropane ring)  (cytosol)
   Genes: fadD32
   MetaNetX MNXR99244

23. Mycolic Acid Condensation (MYCON5)
   Carboxy hexacosanoyl-CoA + 2 H2O + Cyclopropanated methyl hydroxy keto meroacid AMP (1 cyclopropane ring) => AMP + CO2 + CoA + 2 H+ + Keto mycolate (1 cyclopropanated rings)  (cytosol)
   Genes: pks13
   MetaNetX MNXR101788

Genes: fadD32, pcaA, cmaA2, mmaA2, mmaA4, mmaA1, pks13, fabG1, kasA, kasB, fcoT